Possible Homo sapiens genes, matched automatically to the figure's text: TRBV20OR9-2, TRA, TRB, TRD, TRG, HLA-C, CTLA4, PDCD1, RPL17, CD274

Caption: CTLA-4 and PD-1 pathway blockade in immune checkpoint therapy. CTLA-4 pathway blockade allows for activation and proliferation of more T cells, which can reduce Treg-mediated immunosuppression. PD-1 pathway blockade restores the activity of antitumor T cells that have become quiescent. A dual pathway blockade can take a synergistic effect, resulting in a more powerful and more lasting antitumor immune response. CTLA-4, cytotoxic T-lymphocyte-associated antigen 4; MHC, major histocompatibility complex; PD-1, programmed death 1; PD-L1, programmed death ligand 1; TCR, T-cell receptor; Treg, regulatory T cell.
Paper: Retrospective analysis of the preparation and application of immunotherapy in cancer treatment (Review). Jiachen Lu, et al. Int J Oncol. 2022 Feb;60(2):12. PMC8759346, F3
Pathway figure: Retrospective analysis of the preparation and application of immunotherapy in cancer treatment (Review)
